Organism: Homo sapiens

Regulation collected from pathway and interaction resources:
1. E2F4 (Transcription factor E2F4) regulates transcription of [this gene product] [HTRIdb; PMID 17531812]

Intercellular roles and location: intracellular

Target: ZNF45
Identifier: Q02386
Protein name: Zinc finger protein 45